yeast-GEM: Phosphatidylinositol signaling system
Organism: Saccharomyces cerevisiae S288C
4 reactions and 1 gene.

reaction | equation | compartment | EC | gene rule | PMID
4PP-IP5 pyrophosphorylation to 4,5-PP2-IP4 | 4-diphospho-1D-myo-inositol pentakisphosphate + ATP + H+ => 4,5-bis(diphospho)-1D-myo-inositol tetrakisphosphate + ADP | cytoplasm | 2.7.4.21 | KCS1 [YDR017C] | 17412958
5-diphosphoinositol-1,2,3,4,6-pentakisphosphate synthase | ATP + myo-inositol hexakisphosphate => 5-diphospho-1D-myo-inositol pentakisphosphate + ADP | cytoplasm | 2.7.4.21 | KCS1 [YDR017C] | 11956213
6PP-IP5 pyrophosphorylation to 5,6-PP2-IP4 | 6-diphospho-1D-myo-inositol pentakisphosphate + ATP + H+ => 5,6-bis(diphospho)-1D-myo-inositol tetrakisphosphate + ADP | cytoplasm | 2.7.4.21 | KCS1 [YDR017C] | 17412958
diphosphoinositol-1,3,4,6-tetrakisphosphate synthase | ATP + 2 H+ + myo-inositol 1,3,4,5,6-pentakisphosphate + 2 phosphate => 5,6-bis(diphospho)-1D-myo-inositol tetrakisphosphate + ADP + 2 H2O | cytoplasm | 2.7.4.21 | KCS1 [YDR017C] | 11956213